EC 3.6.4.B7: RadA recombinase (BRENDA) (part 4 of 4)
Reaction: ATP + H2O = ADP + phosphate

Protein in Saccharolobus solfataricus ATCC 35092 / Saccharolobus solfataricus DSM 1617 / Saccharolobus solfataricus JCM 11322: radA (Q55075) (i.e. Sulfolobus solfataricus) [Rolfsmeier 2018]
Natural substrates and products in Saccharolobus solfataricus ATCC 35092 / Saccharolobus solfataricus DSM 1617 / Saccharolobus solfataricus JCM 11322: ATP + H2O -> ADP + phosphate [Rolfsmeier 2018]
Substrates and products in Saccharolobus solfataricus ATCC 35092 / Saccharolobus solfataricus DSM 1617 / Saccharolobus solfataricus JCM 11322: methods for DNA and ATP binding assays, strand invasion and exchange, and ATPase assays, detailed overview [Rolfsmeier 2018]

Protein in Pyrobaculum islandicum DSM 4184: radA (Q9UWR5) [Spies 2000]
Substrates and products in Pyrobaculum islandicum DSM 4184: ATP + H2O -> ADP + phosphate (the enzyme binds ssDNA, hydrolyzes ATP in a DNA-dependent manner and to catalyzes DNA strand exchange.It shows the ability to bind ssDNA and catalyze DNA strand exchange between ssDNA and homologous linear dsDNA. The ssDNA-dependent ATPase activity displays a temperature-dependent capacity to exist in two different catalytic modes, with 75°C being the critical threshold temperature) [Spies 2000]

Protein in Haloferax volcanii ATCC 29605 / Haloferax volcanii DS2 / Haloferax volcanii DSM 3757 / Haloferax volcanii JCM 8879 / Haloferax volcanii NBRC 14742 / Haloferax volcanii NCIMB 2012 / Haloferax volcanii VKM B-1768: radA (Q48328) [Patoli 2017]
Natural substrates and products in Haloferax volcanii ATCC 29605 / Haloferax volcanii DS2 / Haloferax volcanii DSM 3757 / Haloferax volcanii JCM 8879 / Haloferax volcanii NBRC 14742 / Haloferax volcanii NCIMB 2012 / Haloferax volcanii VKM B-1768: ATP + H2O -> ADP + phosphate [Patoli 2017]

Protein in Aciduliprofundum boonei T469: isolated from East Pacific Rise and Mid-Atlantic Ridge deep sea, gene radA [Flores 2012]

References:
[Spies 2000] Spies, M.; Kil, Y.; Masui, R.; Kato, R.; Kujo, C.; Ohshima, T.; Kuramitsu, S.; Lanzov, V. The RadA protein from a hyperthermophilic archaeon Pyrobaculum islandicum is a DNA-dependent ATPase that exhibits two disparate catalytic modes, with a transition temperature at 75°C (2000), Eur. J. Biochem., 267, 1125-1137.
[Flores 2012] Flores, G.E.; Wagner, I.D.; Liu, Y.; Reysenbach, A.L. Distribution, abundance, and diversity patterns of the thermoacidophilic deep-sea hydrothermal vent euryarchaeota 2 (2012), Front. Microbiol., 3, 47.
[Rolfsmeier 2018] Rolfsmeier, M.; Haseltine, C. The RadA recombinase and paralogs of the hyperthermophilic archaeon Sulfolobus solfataricus (2018), Methods Enzymol., 600, 255-284 .
[Patoli 2017] Patoli, B.B.; Winter, J.A.; Patoli, A.A.; Delahay, R.M.; Bunting, K.A. Co-expression and purification of the RadA recombinase with the RadB paralog from Haloferax volcanii yields heteromeric ring-like structures (2017), Microbiology, 163, 1802-1811 .